Exocyst complex
Organism: Homo sapiens
Source: HGNC, mainclass

Members (9):
1. EXOC1, EXOC2, EXOC3, EXOC4, EXOC5, EXOC6, EXOC6B, EXOC7, EXOC8